MNXR144832: Acyl-CoA:episterol acyltransferase, yeast-specific

Reaction: 3 tetradecanoyl-CoA + 6 octadecanoyl-CoA + 4 hexadecanoyl-CoA + 54 (9Z)-octadecenoyl-CoA + 2 episterol + 131 hexadecenoyl-CoA + 2 Hexacosanoyl-CoA = 2 episterol ester, yeast-specific + 200 CoA
Not balanced or not checked.
Compounds:
- tetradecanoyl-CoA (MNXM1104283; chebi:57385), C35H58N7O17P3S, charge -4, SMILES CCCCCCCCCCCCCC(=O)SCCNC(=O)CCNC(=O)[C@H](O)C(C)(C)COP(=O)([O-])OP(=O)([O-])OC[C@H]1O[C@@H](N2C=NC3=C2N=CN=C3N)[C@H](O)[C@@H]1OP(=O)([O-])[O-]
- octadecanoyl-CoA (MNXM1104352; chebi:57394), C39H66N7O17P3S, charge -4, SMILES CCCCCCCCCCCCCCCCCC(=O)SCCNC(=O)CCNC(=O)[C@H](O)C(C)(C)COP(=O)([O-])OP(=O)([O-])OC[C@H]1O[C@@H](N2C=NC3=C2N=CN=C3N)[C@H](O)[C@@H]1OP(=O)([O-])[O-]
- hexadecanoyl-CoA (MNXM1106160; chebi:57379), C37H62N7O17P3S, charge -4, SMILES CCCCCCCCCCCCCCCC(=O)SCCNC(=O)CCNC(=O)[C@H](O)C(C)(C)COP(=O)([O-])OP(=O)([O-])OC[C@H]1O[C@@H](N2C=NC3=C2N=CN=C3N)[C@H](O)[C@@H]1OP(=O)([O-])[O-]
- (9Z)-octadecenoyl-CoA (MNXM1364155; chebi:57387), C39H64N7O17P3S, charge -4, SMILES CCCCCCCC/C=C\CCCCCCCC(=O)SCCNC(=O)CCNC(=O)[C@H](O)C(C)(C)COP(=O)([O-])OP(=O)([O-])OC[C@H]1O[C@@H](N2C=NC3=C2N=CN=C3N)[C@H](O)[C@@H]1OP(=O)([O-])[O-]
- episterol (MNXM1370094; chebi:23929), C28H46O, charge 0, SMILES C=C(CC[C@@H](C)[C@H]1CC[C@H]2C3=CC[C@H]4C[C@@H](O)CC[C@]4(C)[C@H]3CC[C@]12C)C(C)C
- hexadecenoyl-CoA (MNXM56353; chebi:24549)
- Hexacosanoyl-CoA (MNXM727223; seedM:cpd15241)
- episterol ester, yeast-specific (MNXM11496; seedM:cpd16880)
- CoA (MNXM727276; chebi:57287), C21H32N7O16P3S, charge -4, SMILES CC(C)(COP(=O)([O-])OP(=O)([O-])OC[C@H]1O[C@@H](N2C=NC3=C2N=CN=C3N)[C@H](O)[C@@H]1OP(=O)([O-])[O-])[C@@H](O)C(=O)NCCC(=O)NCCS

The same reaction in each source database:
- ModelSEED rxn13254 (Acyl-CoA:episterol acyltransferase, yeast-specific; EPISTAT_SC): 0.02 Palmitoyl-CoA + 0.03 strcoa + 0.015 Myristoyl-CoA + 0.01 Episterol + 0.655 Hexadecenoyl-CoA + 0.01 Hexacosanoyl-CoA + 0.27 Octadecenoyl-CoA = CoA + 0.935 H+ + 0.01 episterol ester, yeast-specific
